GlycolysisGluconeogenesis in Lactiplantibacillus plantarum
Subsystem of Goffin2010_L_plantarum_Metabolism (BioModels MODEL1011090000), a genome-scale metabolic model of Lactiplantibacillus plantarum. It holds 1 reaction and 1 gene.

1. phosphoenolpyruvate synthase, EC 2.7.9.2
   ATP + H2O + Pyruvate -> AMP + 2 H + Phosphoenolpyruvate + Phosphate  (cytosol)
   Genes: lp_1912